MNXR172612: amino-acid N-acetyltransferase

Reaction: N-Acetyl-L-glutamine (MNXM1100044) + CoA (MNXM727276) = acetyl-CoA (MNXM1104266) + L-glutamine (MNXM37)
Not balanced or not checked.
Compounds:
- N-Acetyl-L-glutamine (MNXM1100044; sabiorkM:30669)
- CoA (MNXM727276; chebi:57287), C21H32N7O16P3S, charge -4, SMILES CC(C)(COP(=O)([O-])OP(=O)([O-])OC[C@H]1O[C@@H](N2C=NC3=C2N=CN=C3N)[C@H](O)[C@@H]1OP(=O)([O-])[O-])[C@@H](O)C(=O)NCCC(=O)NCCS
- acetyl-CoA (MNXM1104266; chebi:57288), C23H34N7O17P3S, charge -4, SMILES CC(=O)SCCNC(=O)CCNC(=O)[C@H](O)C(C)(C)COP(=O)([O-])OP(=O)([O-])OC[C@H]1O[C@@H](N2C=NC3=C2N=CN=C3N)[C@H](O)[C@@H]1OP(=O)([O-])[O-]
- L-glutamine (MNXM37; chebi:58359), C5H10N2O3, charge 0, SMILES NC(=O)CC[C@H]([NH3+])C(=O)[O-]
EC numbers: 2.3.1.1 (amino-acid N-acetyltransferase)

The same reaction in each source database:
- SABIO-RK 14788: L-Glutamine + Acetyl-CoA = Coenzyme A + N-Acetyl-L-glutamine
